Pathway figure: Effects of Lactobacillus plantarum on small intestinal barrier function and mucosal gene transcription; a randomized double-blind placebo controlled trial
Paper: The effects of Lactobacillus plantarum on small intestinal barrier function and mucosal gene transcription; a randomized double-blind placebo controlled trial. Zlatan Mujagic, et al. Sci Rep. 2017;7:40128. PMC5206730, F6
Possible Homo sapiens genes, matched automatically to the figure's text: HGF, NGF, EGF, CD14, CDC42, RAC1, SRC, PAK1, ABI1, RAB34, ARF6

Caption: Green and red coloured genes indicate down or upregulation, respectively. Grey indicates the regulation did not reach significance.
